Organism: Escherichia coli K-12 MG1655
Location: Cell inner membrane; Single-pass type II membrane protein
General function: Involved in transporter activity
Specific function: Involved in the tonB-dependent energy-dependent transport of various receptor-bound substrates

Pathways
Biosynthesis of siderophore group nonribosomal peptides (PW000760); adenosylcobalamin salvage from cobinamide (PW001884); Biosynthesis of siderophore group nonribosomal peptides (ec01053)

Metabolites
Adenosylcobalamin; Cob(I)alamin; Cobinamide; Fe(III)dicitrate; ferric 2,3-dihydroxybenzoylserine; Ferric coprogen; Ferric enterobactin; Ferrichrome; Ferroxamine; Hydrogen ion

Gene Ontology
Component: cell part; membrane
Function: transporter activity
Process: establishment of localization; transport

References
PMID 9278503, PMID 2670903, PMID 16738553, PMID 1644779

Protein: Biopolymer transport protein exbD (exbD, b3005, UniProt P0ABV2)